Organism: Homo sapiens

Regulation collected from pathway and interaction resources:
AR (Androgen receptor) regulates transcription of [this gene product] [HTRIdb; PMID 20610535]
Binding partners, no direction known: [this gene product] [BioGRID, HINT, HPRD, HuRI; PMID 11707391]

Intercellular roles and location: intracellular

Target: UAP1
Identifier: Q16222
Protein name: UDP-N-acetylhexosamine pyrophosphorylase